Pentose and glucuronate interconversions in Mycoplasmoides pneumoniae M129
Subsystem of OptFlux repository model iJW145, a genome-scale metabolic model of Mycoplasmoides pneumoniae M129. It holds 4 reactions and 4 genes.
The model file names no subsystems; reactions are grouped by the subsystem or pathway that their identifiers have in BiGG, VMH, KEGG or MetaCyc, so a group may be only a fragment of its pathway.

- L-Ribulose 5-phosphate ⇌ L-Xylulose 5-phosphate in the cytosol. L-Xylose 5-phosphate 3-epimerase, encoded by MPN492.
- L-Ribulose 5-phosphate ⇌ D-Xylulose 5-phosphate in the cytosol. L-ribulose-5-phosphate 4-epimerase, encoded by MPN498.
- UTP + H+ + D-Glucose 1-phosphate ⇌ Pyrophosphate + UDPglucose in the cytosol. UTP:alpha-D-glucose-1-phosphate uridylyltransferase, encoded by MPN667.
- 3-keto-L-gulonate-6-phosphate + H+ → L-Xylulose 5-phosphate + CO2 in the cytosol. 3-keto-L-gulonate 6-phosphate decarboxylase, encoded by MPN493.

Genes: MPN492, MPN498, MPN667, MPN493